EC 3.2.1.123: endoglycosylceramidase (BRENDA) (part 3 of 3)
Reaction: oligoglycosylglucosyl-(1<->1)-ceramide + H2O = ceramide + oligoglycosylglucose

Protein in Sus scrofa: studied in [Xu 2007]
Substrates and products in Sus scrofa: Fucalpha(1-2)Galbeta(1-3)GalNAcbeta(1-4)(NeuAcalpha(2-3)Galbeta(1-4))Glcbeta(1-1)ceramide is strongly resistant to hydrolysis by the enzyme [Xu 2007]; porcine brain ganglioside-1 + H2O -> ? [Xu 2007]; porcine brain ganglioside-3 + H2O -> ? [Xu 2007]; porcine brain ganglioside-4 + H2O -> ? [Xu 2007]; porcine brain ganglioside-5 + H2O -> ? [Xu 2007]
Source tissue in Sus scrofa: brain [Xu 2007]

Protein in Rhodococcus sp. G-74-2: G-74-2 [Ito 1986]
Substrates and products in Rhodococcus sp. G-74-2: Galbeta(1-3)GalNAcbeta(1-4)(NeuAcalpha(2-3))Galbeta(1-4)Glcbeta(1-1)ceramide + H2O -> Galbeta(1-3)GalNAcbeta(1-4)(NeuAcalpha(2-3))Galbeta(1-4)Glc + ceramide (i.e. GM1) [Ito 1986]; Galbeta(1-3)GalNAcbeta(1-4)(NeuAcalpha(2-3))Galbeta(1-4)Glcbeta(1-1)ceramide + H2O -> Galbeta(1-3)GalNAcbeta(1-4)(NeuAcalpha(2-3))Galbeta(1-4)Glc + ceramide (as active as lactosylceramide) [Ito 1986]; no substrate: N-linked glycoproteins [Ito 1986]; no substrate: O-linked glycoproteins [Ito 1986]; hardly attacks linkages between monosaccharides and ceramides, i.e. cerebrosides, or between oligosaccharides and diacylglycerol, i.e. glycoglycerolipids [Ito 1986]

Protein in Aiptasia sp.: studied in [Horibata 2004]
Substrates and products in Aiptasia sp.: Galbeta(1,3)GalNAcbeta(1,4)[NeuAcalpha(2,3)]Galbeta(1,4)Glcbeta-1,1'-ceramide + H2O -> ceramide + Galbeta(1,3)GalNAcbeta(1,4)[NeuAcalpha(2,3)]Galbeta(1,4)Glc (37°C, pH 3.0, 0.2% (w/v) Triton X-100) [Horibata 2004]
Specific activity in Aiptasia sp.: 0.0002403 µmol/min/mg (37°C, pH 3.0, 0.2% (w/v) Triton X-100, with Galbeta(1,3)GalNAcbeta(1,4)[NeuAcalpha(2,3)]Galbeta(1,4)Glcbeta-1,1'-ceramide as substrate) [Horibata 2004]
pH optimum in Aiptasia sp.: 3-4 [Horibata 2004]
Names used in Aiptasia sp.: EGCase [Horibata 2004]; endoglycoceramidase [Horibata 2004]

Protein in Bacillus sp. (in: Bacteria): studied in [Horibata 2004]
Substrates and products in Bacillus sp. (in: Bacteria): Galbeta(1,3)GalNAcbeta(1,4)[NeuAcalpha(2,3)]Galbeta(1,4)Glcbeta-1,1'-ceramide + H2O -> ceramide + Galbeta(1,3)GalNAcbeta(1,4)[NeuAcalpha(2,3)]Galbeta(1,4)Glc (37°C, pH 3.0, 0.2% (w/v) Triton X-100) [Horibata 2004]
Specific activity in Bacillus sp. (in: Bacteria): 0.0000058 µmol/min/mg (37°C, pH 3.0, 0.2% (w/v) Triton X-100, with Galbeta(1,3)GalNAcbeta(1,4)[NeuAcalpha(2,3)]Galbeta(1,4)Glcbeta-1,1'-ceramide as substrate) [Horibata 2004]
pH optimum in Bacillus sp. (in: Bacteria): 3-4 [Horibata 2004]
Names used in Bacillus sp. (in: Bacteria): EGCase [Horibata 2004]; endoglycoceramidase [Horibata 2004]

Protein in Cellana sp.: studied in [Horibata 2004]
Substrates and products in Cellana sp.: Galbeta(1,3)GalNAcbeta(1,4)[NeuAcalpha(2,3)]Galbeta(1,4)Glcbeta-1,1'-ceramide + H2O -> ceramide + Galbeta(1,3)GalNAcbeta(1,4)[NeuAcalpha(2,3)]Galbeta(1,4)Glc (37°C, pH 3.0, 0.2% (w/v) Triton X-100) [Horibata 2004]
Specific activity in Cellana sp.: 0.0000118 µmol/min/mg (37°C, pH 3.0, 0.2% (w/v) Triton X-100, with Galbeta(1,3)GalNAcbeta(1,4)[NeuAcalpha(2,3)]Galbeta(1,4)Glcbeta-1,1'-ceramide as substrate) [Horibata 2004]
pH optimum in Cellana sp.: 3-4 [Horibata 2004]
Names used in Cellana sp.: EGCase [Horibata 2004]; endoglycoceramidase [Horibata 2004]

Protein in Entacmaea sp.: studied in [Horibata 2004]
Substrates and products in Entacmaea sp.: Galbeta(1,3)GalNAcbeta(1,4)[NeuAcalpha(2,3)]Galbeta(1,4)Glcbeta-1,1'-ceramide + H2O -> ceramide + Galbeta(1,3)GalNAcbeta(1,4)[NeuAcalpha(2,3)]Galbeta(1,4)Glc (37°C, pH 3.0, 0.2% (w/v) Triton X-100) [Horibata 2004]
Specific activity in Entacmaea sp.: 0.0002346 µmol/min/mg (37°C, pH 3.0, 0.2% (w/v) Triton X-100, with Galbeta(1,3)GalNAcbeta(1,4)[NeuAcalpha(2,3)]Galbeta(1,4)Glcbeta-1,1'-ceramide as substrate) [Horibata 2004]
pH optimum in Entacmaea sp.: 3-4 [Horibata 2004]
Names used in Entacmaea sp.: EGCase [Horibata 2004]; endoglycoceramidase [Horibata 2004]

Protein in Hydra vulgaris 105: studied in [Horibata 2004]
Substrates and products in Hydra vulgaris 105: Galbeta(1,3)GalNacbeta(1,4)Galbeta(1,4)Glcbeta-1,1'-ceramide + H2O -> ceramide + Galbeta(1,3)GalNacbeta(1,4)Galbeta(1,4)Glc (37°C, pH 3.0, 0.2% (w/v) Triton X-100) [Horibata 2004]; Galbeta(1,3)GalNAcbeta(1,4)[NeuAcalpha(2,3)]Galbeta(1,4)Glcbeta-1,1'-ceramide + H2O -> ceramide + Galbeta(1,3)GalNAcbeta(1,4)[NeuAcalpha(2,3)]Galbeta(1,4)Glc (37°C, pH 3.0, 0.2% (w/v) Triton X-100) [Horibata 2004]; Galbeta(1,3)GalNAcbeta(1,4)[NeuAcalpha(2,8)NeuAcalpha(2,3)]Galbeta(1,4)Glcbeta-1,1'-ceramide + H2O -> ceramide + Galbeta(1,3)GalNAcbeta(1,4)[NeuAcalpha(2,8)NeuAcalpha(2,3)]Galbeta(1,4)Glc (37°C, pH 3.0, 0.2% (w/v) Triton X-100) [Horibata 2004]; Galbeta(1,4)Glcbeta-1,1'-ceramide + H2O -> ceramide + Galbeta(1,4)Glc (37°C, pH 3.0, 0.2% (w/v) Triton X-100) [Horibata 2004]; Galbeta(1,6)Galbeta(1,6)Galbeta-1,1'-ceramide + H2O -> ? (37°C, pH 3.0, 0.2% (w/v) Triton X-100, no reaction) [Horibata 2004]

Protein in Marphysa sp.: studied in [Horibata 2004]
Substrates and products in Marphysa sp.: Galbeta(1,3)GalNAcbeta(1,4)[NeuAcalpha(2,3)]Galbeta(1,4)Glcbeta-1,1'-ceramide + H2O -> ceramide + Galbeta(1,3)GalNAcbeta(1,4)[NeuAcalpha(2,3)]Galbeta(1,4)Glc (37°C, pH 3.0, 0.2% (w/v) Triton X-100) [Horibata 2004]
Specific activity in Marphysa sp.: 0.0000032 µmol/min/mg (37°C, pH 3.0, 0.2% (w/v) Triton X-100, with Galbeta(1,3)GalNAcbeta(1,4)[NeuAcalpha(2,3)]Galbeta(1,4)Glcbeta-1,1'-ceramide as substrate) [Horibata 2004]
pH optimum in Marphysa sp.: 3-4 [Horibata 2004]
Names used in Marphysa sp.: EGCase [Horibata 2004]; endoglycoceramidase [Horibata 2004]

Protein in Meretrix sp.: studied in [Horibata 2004]
Substrates and products in Meretrix sp.: Galbeta(1,3)GalNAcbeta(1,4)[NeuAcalpha(2,3)]Galbeta(1,4)Glcbeta-1,1'-ceramide + H2O -> ceramide + Galbeta(1,3)GalNAcbeta(1,4)[NeuAcalpha(2,3)]Galbeta(1,4)Glc (37°C, pH 3.0, 0.2% (w/v) Triton X-100) [Horibata 2004]
Specific activity in Meretrix sp.: 0.0000044 µmol/min/mg (37°C, pH 3.0, 0.2% (w/v) Triton X-100, with Galbeta(1,3)GalNAcbeta(1,4)[NeuAcalpha(2,3)]Galbeta(1,4)Glcbeta-1,1'-ceramide as substrate) [Horibata 2004]
pH optimum in Meretrix sp.: 3-4 [Horibata 2004]
Names used in Meretrix sp.: EGCase [Horibata 2004]; endoglycoceramidase [Horibata 2004]

Protein in Ruditapes sp.: studied in [Horibata 2004]
Substrates and products in Ruditapes sp.: Galbeta(1,3)GalNAcbeta(1,4)[NeuAcalpha(2,3)]Galbeta(1,4)Glcbeta-1,1'-ceramide + H2O -> ceramide + Galbeta(1,3)GalNAcbeta(1,4)[NeuAcalpha(2,3)]Galbeta(1,4)Glc (37°C, pH 3.0, 0.2% (w/v) Triton X-100) [Horibata 2004]
Specific activity in Ruditapes sp.: 0.0000046 µmol/min/mg (37°C, pH 3.0, 0.2% (w/v) Triton X-100, with Galbeta(1,3)GalNAcbeta(1,4)[NeuAcalpha(2,3)]Galbeta(1,4)Glcbeta-1,1'-ceramide as substrate) [Horibata 2004]
pH optimum in Ruditapes sp.: 3-4 [Horibata 2004]
Names used in Ruditapes sp.: EGCase [Horibata 2004]; endoglycoceramidase [Horibata 2004]

Protein in Rhodococcus sp. M-750: studied in [Li 2009]
Substrates and products in Rhodococcus sp. M-750: ganglioside GD1a + H2O -> ? (100% hydrolyzed by EGCase I and II) [Li 2009]; ganglioside GD1b + H2O -> ? (87% hydrolyzed by EGCase I and 74% hydrolyzed by EGCase II) [Li 2009]; ganglioside GD3 + H2O -> ? (100% hydrolyzed by EGCase I and II) [Li 2009]; ganglioside GM1 + H2O -> ? (100% hydrolyzed by EGCase I and II) [Li 2009]; both rhodococcal EGCases I and II efficiently hydrolyze ganglio-series glycosphingolipids, whereas EGCase I hydrolyzes globo-series-glycosphingolipids much faster than EGCase II. The glycan chain from fucosyl-GM1 can be prepared by using EGCase I. EGCase III stands alone to hydrolyze 6-gala-series glycosphingolipids. All EGCases are not able to hydrolyze sphingomyelin and sulfatide [Li 2009]

Protein in Rhodococcus equi 103S: REQ_38260 (A0A3S5YBC7) [Han 2017]
Substrates and products in Rhodococcus equi 103S: alpha-L-Fuc-(1->2)-beta-D-Gal-(1->3)-beta-D-GalNAc-(1->4)-(alpha-Neu5Ac-(2->3))-beta-D-Gal-(1->4)-beta-D-Glc-(1<->1')-ceramide + H2O -> ceramide + alpha-L-Fuc-(1->2)-beta-D-Gal-(1->3)-beta-D-GalNAc-(1->4)-(alpha-Neu5Ac-(2->3))-beta-D-Gal-(1->4)-beta-D-Glc [Han 2017]; alpha-Neu5Ac-(2->3)-beta-D-Gal-(1->4)-beta-D-Glc-(1<->1')-ceramide + H2O -> ceramide + alpha-Neu5Ac-(2->3)-beta-D-Gal-(1->4)-Glc [Han 2017]; beta-D-Gal-(1->3)-beta-D-GalNAc-(1->4)-(alpha-Neu5Ac-(2->3))-beta-D-Gal-(1->4)-beta-D-Glc-(1<->1')-ceramide + H2O -> ceramide + beta-D-Gal-(1->3)-beta-D-GalNAc-(1->4)-(alpha-Neu5Ac-(2->3))-beta-D-Gal-(1->4)-beta-D-Glc [Han 2017]; beta-D-Gal-(1->4)-beta-D-Glc-(1<->1')-ceramide + H2O -> ceramide + beta-D-Gal-(1->4)-Glc [Han 2017]; specifically hydrolyzes the glycosidic linkage between the oligosaccharide and the ceramide moieties of various glycosphingolipids. No activity with beta-D-Glc-(1<->1')-ceramide and beta-D-Gal-(1<->1')-ceramide [Han 2017]

Protein in Rhodococcus triatomae: M2W5L3 [Albrecht 2016]
Application in Rhodococcus triatomae: analysis (the enzyme can be used for comprehensive profiling of glycosphingolipid glycans in a high-throughput workflow. The existing robotized N-glycan analysis platform is adapted for the quantitative high-throughput profiling of 2AB-fluorescent-labeled mammalian glycosphingolipid head groups using ultraperformance hydrophilic interaction liquid chromatography with fluorescence detection (UPLC-HILIC-FLD). An enabling component of the glycosphingolipid glycan workflow is the identification and characterization of the recombinant EGCase I enzyme from Rhodocococcus triatomea that exhibits a broad glycosphingolipid specificity, including the release of globo-series glycosphingolipids and Gal(beta1<->1)Cer, important classes of glycosphingolipids that are not efficiently released by known EGCases. The ability is demonstrated to characterize glycosphingolipid head groups from both mammalian cell surfaces and small volumes of blood serum. This analytical workflow will permit further exploration of the glycosphingolipid headgroup repertoire of glycosphingolipids from a broad range of biological sources and will enable studies aiming to identify cellular or serum glycosphingolipid-glycan biomarkers of disease) [Albrecht 2016]; diagnostics (the enzyme can be used for comprehensive profiling of glycosphingolipid glycans in a high-throughput workflow. The existing robotized N-glycan analysis platform is adapted for the quantitative high-throughput profiling of 2AB-fluorescent-labeled mammalian glycosphingolipid head groups using ultraperformance hydrophilic interaction liquid chromatography with fluorescence detection (UPLC-HILIC-FLD). An enabling component of the glycosphingolipid glycan workflow is the identification and characterization of the recombinant EGCase I enzyme from Rhodocococcus triatomea that exhibits a broad glycosphingolipid specificity, including the release of globo-series glycosphingolipids and Gal(beta1<->1)Cer, important classes of glycosphingolipids that are not efficiently released by known EGCases. The ability is demonstrated to characterize glycosphingolipid head groups from both mammalian cell surfaces and small volumes of blood serum. This analytical workflow will permit further exploration of the glycosphingolipid headgroup repertoire of glycosphingolipids from a broad range of biological sources and will enable studies aiming to identify cellular or serum glycosphingolipid-glycan biomarkers of disease) [Albrecht 2016]
Names used in Rhodococcus triatomae: EGCase I [Albrecht 2016]

Protein in Corynebacterium sp. A-809: A-809 [Ashida 1993]
Substrates and products in Corynebacterium sp. A-809: enzyme has transglycosylation activity, 1-hexanol is best acceptor for GM1, 1-pentanol and 1-heptanol are also used [Ashida 1993]

Protein in Condylactis sp.: seaflower [Mitsutake 1998]
Substrates and products in Condylactis sp.: Galbeta(1-3)GalNAcbeta(1-4)(NeuAcalpha(2-3))Galbeta(1-4)Glcbeta(1-1)ceramide + H2O -> Galbeta(1-3)GalNAcbeta(1-4)(NeuAcalpha(2-3))Galbeta(1-4)Glc + ceramide (i.e. GM1) [Mitsutake 1998]

Protein in Rhodococcus triatomae BKS 15-14: M2W5L3 [Albrecht 2016]

References:
[Ito 1986] Ito, M.; Yamagata, T. A novel glycosphingolipid-degrading enzyme cleaves the linkage between the oligosaccharide and ceramide of neutral and acidic glycosphingolipids [published erratum appears in J Biol Chem 1987 Feb 5;262(4):1926] (1986), J. Biol. Chem., 261, 14278-14282.
[Ashida 1993] Ashida, H.; Tsuji, Y.; Yamamoto, K.; Kumagai, H.; Tochikura, T. Transglycosylation activity of endoglycoceramidase from Corynebacterium sp (1993), Arch. Biochem. Biophys., 305, 559-562.
[Mitsutake 1998] Mitsutake, S.; Kita, K.; Nakagawa, T.; Ito, M. Enzymatic synthesis of 14C-glycosphingolipids by reverse hydrolysis reaction of sphingolipid ceramide N-deacylase: detection of endoglycoceramidase activity in a seaflower (1998), J. Biochem., 123, 859-863.
[Horibata 2004] Horibata, Y.; Sakaguchi, K.; Okino, N.; Iida, H.; Inagaki, M.; Fujisawa, T.; Hama, Y.; Ito, M. Unique catabolic pathway of glycosphingolipids in a hydrozoan, Hydra magnipapillata, involving endoglycoceramidase (2004), J. Biol. Chem., 279, 33379-33389.
[Xu 2007] Xu, X.; Monjusho, H.; Inagaki, M.; Hama, Y.; Yamaguchi, K.; Sakaguchi, K.; Iwamori, M.; Okino, N.; Ito, M. Fucosyl-GM1a, an endoglycoceramidase-resistant ganglioside of porcine brain (2007), J. Biochem., 141, 1-7.
[Li 2009] Li, Y.T.; Chou, C.W.; Li, S.C.; Kobayashi, U.; Ishibashi, Y.H.; Ito, M. Preparation of homogenous oligosaccharide chains from glycosphingolipids (2009), Glycoconj. J., 26, 929-933.
[Albrecht 2016] Albrecht, S.; Vainauskas, S.; Stoeckmann, H.; McManus, C.; Taron, C.H.; Rudd, P.M. Comprehensive profiling of glycosphingolipid glycans using a novel broad specificity endoglycoceramidase in a high-throughput workflow (2016), Anal. Chem., 88, 4795-4802 .
[Han 2017] Han, Y.B.; Chen, L.Q.; Li, Z.; Tan, Y.M.; Feng, Y.; Yang, G.Y. Structural insights into the broad substrate specificity of a novel endoglycoceramidase I belonging to a new subfamily of GH5 glycosidases (2017), J. Biol. Chem., 292, 4789-4800 .